ATP-citrate synthase (ATPCL, UniProt B7YZH5)

Organism: not recorded
EC: 2.3.3.8
Copies in the complex: 4

Function:
ATP-citrate synthase is the primary enzyme responsible for the synthesis of cytosolic acetyl-CoA in many tissues.

Reactions catalysed:
Coenzyme A + Citric acid + Adenosine triphosphate => Oxalacetic acid + Adenosine diphosphate + Acetyl-CoA